S-(1,2-dichlorovinyl)cysteine (part 6 of 20)
Homo sapiens, Comparative Toxicogenomics Database, MeSH C039961

- [S-(1,2-dichlorovinyl)cysteine co-treated with Lipopolysaccharides] results in increased expression of DYNC1I1 mRNA (PMID 35811015)
- [S-(1,2-dichlorovinyl)cysteine co-treated with Lipopolysaccharides] results in increased expression of DYNLT4 mRNA (PMID 35811015)
- S-(1,2-dichlorovinyl)cysteine inhibits the reaction [Lipopolysaccharides results in increased expression of DYRK3 mRNA] (PMID 35811015)
- [S-(1,2-dichlorovinyl)cysteine affects the susceptibility to Lipopolysaccharides] which results in increased expression of DZIP1L mRNA (PMID 35811015)
- [S-(1,2-dichlorovinyl)cysteine co-treated with Lipopolysaccharides] results in decreased expression of DZIP1L mRNA (PMID 35811015)
- [S-(1,2-dichlorovinyl)cysteine affects the susceptibility to Lipopolysaccharides] which results in increased expression of DZIP3 mRNA (PMID 35811015)
- [S-(1,2-dichlorovinyl)cysteine co-treated with Lipopolysaccharides] results in increased expression of DZIP3 mRNA (PMID 35811015)
- [S-(1,2-dichlorovinyl)cysteine affects the susceptibility to Lipopolysaccharides] which results in increased expression of E2F2 mRNA (PMID 35811015)
- [S-(1,2-dichlorovinyl)cysteine co-treated with Lipopolysaccharides] results in decreased expression of E2F2 mRNA (PMID 35811015)
- [S-(1,2-dichlorovinyl)cysteine affects the susceptibility to Lipopolysaccharides] which results in increased expression of E2F3P1 mRNA (PMID 35811015)
- [S-(1,2-dichlorovinyl)cysteine co-treated with Lipopolysaccharides] results in decreased expression of E2F3P1 mRNA (PMID 35811015)
- [S-(1,2-dichlorovinyl)cysteine co-treated with Lipopolysaccharides] results in decreased expression of E2F8 mRNA (PMID 35811015)
- [S-(1,2-dichlorovinyl)cysteine affects the susceptibility to Lipopolysaccharides] which results in increased expression of EBF1 mRNA (PMID 35811015)
- [S-(1,2-dichlorovinyl)cysteine co-treated with Lipopolysaccharides] results in increased expression of EBF1 mRNA (PMID 35811015)
- [S-(1,2-dichlorovinyl)cysteine affects the susceptibility to Lipopolysaccharides] which results in increased expression of EBI3 mRNA (PMID 35811015)
- [S-(1,2-dichlorovinyl)cysteine co-treated with Lipopolysaccharides] results in increased expression of EBI3 mRNA (PMID 35811015)
- S-(1,2-dichlorovinyl)cysteine inhibits the reaction [Lipopolysaccharides results in increased expression of ECE1 mRNA] (PMID 35811015)
- [S-(1,2-dichlorovinyl)cysteine co-treated with Lipopolysaccharides] results in increased expression of ECE1-AS1 mRNA (PMID 35811015)
- S-(1,2-dichlorovinyl)cysteine inhibits the reaction [Lipopolysaccharides results in increased expression of EDARADD mRNA] (PMID 35811015)
- [S-(1,2-dichlorovinyl)cysteine affects the susceptibility to Lipopolysaccharides] which results in increased expression of EDIL3 mRNA (PMID 35811015)
- [S-(1,2-dichlorovinyl)cysteine affects the susceptibility to Lipopolysaccharides] which results in increased expression of EDN1 mRNA (PMID 35811015)
- [S-(1,2-dichlorovinyl)cysteine co-treated with Lipopolysaccharides] results in increased expression of EDN1 mRNA (PMID 35811015)
- [S-(1,2-dichlorovinyl)cysteine affects the susceptibility to Lipopolysaccharides] which results in increased expression of EDNRA mRNA (PMID 35811015)
- [S-(1,2-dichlorovinyl)cysteine co-treated with Lipopolysaccharides] results in decreased expression of EDNRA mRNA (PMID 35811015)
- S-(1,2-dichlorovinyl)cysteine inhibits the reaction [Lipopolysaccharides results in decreased expression of EEF1DP4 mRNA] (PMID 35811015)
- S-(1,2-dichlorovinyl)cysteine inhibits the reaction [Lipopolysaccharides results in decreased expression of EEPD1 mRNA] (PMID 35811015)
- [S-(1,2-dichlorovinyl)cysteine affects the susceptibility to Lipopolysaccharides] which results in increased expression of EFCAB12 mRNA (PMID 35811015)
- [S-(1,2-dichlorovinyl)cysteine co-treated with Lipopolysaccharides] results in increased expression of EFCAB3 mRNA (PMID 35811015)
- [S-(1,2-dichlorovinyl)cysteine affects the susceptibility to Lipopolysaccharides] which results in increased expression of EFCAB6 mRNA (PMID 35811015)
- S-(1,2-dichlorovinyl)cysteine inhibits the reaction [Lipopolysaccharides results in decreased expression of EFCAB7 mRNA] (PMID 35811015)
- [S-(1,2-dichlorovinyl)cysteine affects the susceptibility to Lipopolysaccharides] which results in increased expression of EFHB mRNA (PMID 35811015)
- S-(1,2-dichlorovinyl)cysteine inhibits the reaction [Lipopolysaccharides results in increased expression of EFNA1 mRNA] (PMID 35811015)
- [S-(1,2-dichlorovinyl)cysteine affects the susceptibility to Lipopolysaccharides] which results in increased expression of EFNA2 mRNA (PMID 35811015)
- [S-(1,2-dichlorovinyl)cysteine co-treated with Lipopolysaccharides] results in decreased expression of EFNA2 mRNA (PMID 35811015)
- [S-(1,2-dichlorovinyl)cysteine affects the susceptibility to Lipopolysaccharides] which results in increased expression of EFNA5 mRNA (PMID 35811015)
- [S-(1,2-dichlorovinyl)cysteine affects the susceptibility to Lipopolysaccharides] which results in increased expression of EFR3B mRNA (PMID 35811015)
- [S-(1,2-dichlorovinyl)cysteine affects the susceptibility to Lipopolysaccharides] which results in increased expression of EGF mRNA (PMID 35811015)
- [S-(1,2-dichlorovinyl)cysteine co-treated with Lipopolysaccharides] results in increased expression of EGF mRNA (PMID 35811015)
- [S-(1,2-dichlorovinyl)cysteine co-treated with Lipopolysaccharides] results in increased expression of EGFL6 mRNA (PMID 35811015)
- [S-(1,2-dichlorovinyl)cysteine affects the susceptibility to Lipopolysaccharides] which results in increased expression of EGFR mRNA (PMID 35811015)
- [S-(1,2-dichlorovinyl)cysteine co-treated with Lipopolysaccharides] results in decreased expression of EGFR mRNA (PMID 35811015)
- [S-(1,2-dichlorovinyl)cysteine affects the susceptibility to Lipopolysaccharides] which results in increased expression of EGOT mRNA (PMID 35811015)
- [S-(1,2-dichlorovinyl)cysteine co-treated with Lipopolysaccharides] results in increased expression of EGOT mRNA (PMID 35811015)
- [S-(1,2-dichlorovinyl)cysteine affects the susceptibility to Lipopolysaccharides] which results in increased expression of EGR3 mRNA (PMID 35811015)
- [S-(1,2-dichlorovinyl)cysteine affects the susceptibility to Lipopolysaccharides] which results in increased expression of EHD1 mRNA (PMID 35811015)
- [S-(1,2-dichlorovinyl)cysteine co-treated with Lipopolysaccharides] results in increased expression of EHD1 mRNA (PMID 35811015)
- [S-(1,2-dichlorovinyl)cysteine co-treated with Lipopolysaccharides] results in decreased expression of EHD4 mRNA (PMID 35811015)
- S-(1,2-dichlorovinyl)cysteine inhibits the reaction [Lipopolysaccharides results in increased expression of EHF mRNA] (PMID 35811015)
- [S-(1,2-dichlorovinyl)cysteine affects the susceptibility to Lipopolysaccharides] which results in increased expression of EHHADH mRNA (PMID 35811015)
- [S-(1,2-dichlorovinyl)cysteine affects the susceptibility to Lipopolysaccharides] which results in increased expression of EHMT2 mRNA (PMID 35811015)
- [S-(1,2-dichlorovinyl)cysteine affects the susceptibility to Lipopolysaccharides] which results in increased expression of EHMT2-AS1 mRNA (PMID 35811015)
- [S-(1,2-dichlorovinyl)cysteine affects the susceptibility to Lipopolysaccharides] which results in increased expression of EID3 mRNA (PMID 35811015)
- [S-(1,2-dichlorovinyl)cysteine co-treated with Lipopolysaccharides] results in increased expression of EID3 mRNA (PMID 35811015)
- [S-(1,2-dichlorovinyl)cysteine affects the susceptibility to Lipopolysaccharides] which results in increased expression of EIF2AK2 mRNA (PMID 35811015)
- [S-(1,2-dichlorovinyl)cysteine affects the susceptibility to Lipopolysaccharides] which results in increased expression of EIF5AP4 mRNA (PMID 35811015)
- [S-(1,2-dichlorovinyl)cysteine affects the susceptibility to Lipopolysaccharides] which results in increased expression of ELAPOR1 mRNA (PMID 35811015)
- [S-(1,2-dichlorovinyl)cysteine co-treated with Lipopolysaccharides] results in increased expression of ELAPOR1 mRNA (PMID 35811015)
- [S-(1,2-dichlorovinyl)cysteine affects the susceptibility to Lipopolysaccharides] which results in increased expression of ELF3 mRNA (PMID 35811015)
- [S-(1,2-dichlorovinyl)cysteine affects the susceptibility to Lipopolysaccharides] which results in increased expression of ELF3-AS1 mRNA (PMID 35811015)
- [S-(1,2-dichlorovinyl)cysteine co-treated with Lipopolysaccharides] results in increased expression of ELF3-AS1 mRNA (PMID 35811015)
- [S-(1,2-dichlorovinyl)cysteine co-treated with Lipopolysaccharides] results in decreased expression of ELFN1 mRNA (PMID 35811015)
- [S-(1,2-dichlorovinyl)cysteine co-treated with Lipopolysaccharides] results in decreased expression of ELK3 mRNA (PMID 35811015)
- [S-(1,2-dichlorovinyl)cysteine co-treated with Lipopolysaccharides] results in decreased expression of ELL2P1 mRNA (PMID 35811015)
- [S-(1,2-dichlorovinyl)cysteine affects the susceptibility to Lipopolysaccharides] which results in increased expression of ELMOD1 mRNA (PMID 35811015)
- [S-(1,2-dichlorovinyl)cysteine affects the susceptibility to Lipopolysaccharides] which results in increased expression of ELN-AS1 mRNA (PMID 35811015)
- [S-(1,2-dichlorovinyl)cysteine co-treated with Lipopolysaccharides] results in increased expression of ELN-AS1 mRNA (PMID 35811015)
- [S-(1,2-dichlorovinyl)cysteine affects the susceptibility to Lipopolysaccharides] which results in increased expression of ELOVL7 mRNA (PMID 35811015)
- [S-(1,2-dichlorovinyl)cysteine co-treated with Lipopolysaccharides] results in increased expression of ELOVL7 mRNA (PMID 35811015)
- S-(1,2-dichlorovinyl)cysteine inhibits the reaction [Lipopolysaccharides results in decreased expression of EMILIN1 mRNA] (PMID 35811015)
- [S-(1,2-dichlorovinyl)cysteine co-treated with Lipopolysaccharides] results in decreased expression of EMP1 mRNA (PMID 35811015)
- S-(1,2-dichlorovinyl)cysteine inhibits the reaction [Lipopolysaccharides results in increased expression of EMP2 mRNA] (PMID 35811015)
- [S-(1,2-dichlorovinyl)cysteine affects the susceptibility to Lipopolysaccharides] which results in increased expression of EMSLR mRNA (PMID 35811015)
- [S-(1,2-dichlorovinyl)cysteine affects the susceptibility to Lipopolysaccharides] which results in increased expression of EMX1 mRNA (PMID 35811015)
- [S-(1,2-dichlorovinyl)cysteine co-treated with Lipopolysaccharides] results in decreased expression of ENAH mRNA (PMID 35811015)
- [S-(1,2-dichlorovinyl)cysteine affects the susceptibility to Lipopolysaccharides] which results in increased expression of ENG mRNA (PMID 35811015)
- [S-(1,2-dichlorovinyl)cysteine co-treated with Lipopolysaccharides] results in decreased expression of ENHO mRNA (PMID 35811015)
- [S-(1,2-dichlorovinyl)cysteine co-treated with Lipopolysaccharides] results in increased expression of ENPP2 mRNA (PMID 35811015)
- [S-(1,2-dichlorovinyl)cysteine co-treated with Lipopolysaccharides] results in increased expression of ENTPD2 mRNA (PMID 35811015)
- S-(1,2-dichlorovinyl)cysteine inhibits the reaction [Lipopolysaccharides results in increased expression of ENTPD2 mRNA] (PMID 35811015)
- [S-(1,2-dichlorovinyl)cysteine affects the susceptibility to Lipopolysaccharides] which results in increased expression of EOMES mRNA (PMID 35811015)
- [S-(1,2-dichlorovinyl)cysteine co-treated with Lipopolysaccharides] results in decreased expression of EOMES mRNA (PMID 35811015)
- [S-(1,2-dichlorovinyl)cysteine co-treated with Lipopolysaccharides] results in decreased expression of EPB41L1 mRNA (PMID 35811015)
- [S-(1,2-dichlorovinyl)cysteine affects the susceptibility to Lipopolysaccharides] which results in increased expression of EPB41L3 mRNA (PMID 35811015)
- [S-(1,2-dichlorovinyl)cysteine affects the susceptibility to Lipopolysaccharides] which results in increased expression of EPCIP-AS1 mRNA (PMID 35811015)
- [S-(1,2-dichlorovinyl)cysteine affects the susceptibility to Lipopolysaccharides] which results in increased expression of EPGN mRNA (PMID 35811015)
- [S-(1,2-dichlorovinyl)cysteine affects the susceptibility to Lipopolysaccharides] which results in increased expression of EPHA10 mRNA (PMID 35811015)
- [S-(1,2-dichlorovinyl)cysteine affects the susceptibility to Lipopolysaccharides] which results in increased expression of EPHA3 mRNA (PMID 35811015)
- [S-(1,2-dichlorovinyl)cysteine co-treated with Lipopolysaccharides] results in decreased expression of EPHA3 mRNA (PMID 35811015)
- [S-(1,2-dichlorovinyl)cysteine co-treated with Lipopolysaccharides] results in decreased expression of EPHB2 mRNA (PMID 35811015)
- [S-(1,2-dichlorovinyl)cysteine affects the susceptibility to Lipopolysaccharides] which results in increased expression of EPHB3 mRNA (PMID 35811015)
- [S-(1,2-dichlorovinyl)cysteine affects the susceptibility to Lipopolysaccharides] which results in increased expression of EPHX4 mRNA (PMID 35811015)
- [S-(1,2-dichlorovinyl)cysteine co-treated with Lipopolysaccharides] results in decreased expression of EPHX4 mRNA (PMID 35811015)
- [S-(1,2-dichlorovinyl)cysteine affects the susceptibility to Lipopolysaccharides] which results in increased expression of EPOP mRNA (PMID 35811015)
- [S-(1,2-dichlorovinyl)cysteine co-treated with Lipopolysaccharides] results in increased expression of EPOP mRNA (PMID 35811015)
- [S-(1,2-dichlorovinyl)cysteine affects the susceptibility to Lipopolysaccharides] which results in increased expression of EPOR mRNA (PMID 35811015)
- [S-(1,2-dichlorovinyl)cysteine affects the susceptibility to Lipopolysaccharides] which results in increased expression of EPPK1 mRNA (PMID 35811015)
- [S-(1,2-dichlorovinyl)cysteine affects the susceptibility to Lipopolysaccharides] which results in increased expression of EPS15P1 mRNA (PMID 35811015)
- S-(1,2-dichlorovinyl)cysteine inhibits the reaction [Lipopolysaccharides results in increased expression of EPSTI1 mRNA] (PMID 35811015)
- [S-(1,2-dichlorovinyl)cysteine affects the susceptibility to Lipopolysaccharides] which results in increased expression of ERC2 mRNA (PMID 35811015)
- [S-(1,2-dichlorovinyl)cysteine co-treated with Lipopolysaccharides] results in increased expression of ERC2 mRNA (PMID 35811015)
- [S-(1,2-dichlorovinyl)cysteine affects the susceptibility to Lipopolysaccharides] which results in increased expression of EREG mRNA (PMID 35811015)
- [S-(1,2-dichlorovinyl)cysteine co-treated with Lipopolysaccharides] results in increased expression of EREG mRNA (PMID 35811015)
- S-(1,2-dichlorovinyl)cysteine inhibits the reaction [Lipopolysaccharides results in increased expression of ERG mRNA] (PMID 35811015)
- [S-(1,2-dichlorovinyl)cysteine affects the susceptibility to Lipopolysaccharides] which results in increased expression of ERICD mRNA (PMID 35811015)
- [S-(1,2-dichlorovinyl)cysteine co-treated with Lipopolysaccharides] results in increased expression of ERICH2 mRNA (PMID 35811015)
- [S-(1,2-dichlorovinyl)cysteine affects the susceptibility to Lipopolysaccharides] which results in increased expression of ERICH3 mRNA (PMID 35811015)
- [S-(1,2-dichlorovinyl)cysteine affects the susceptibility to Lipopolysaccharides] which results in increased expression of ERICH5 mRNA (PMID 35811015)
- [S-(1,2-dichlorovinyl)cysteine co-treated with Lipopolysaccharides] results in increased expression of ERICH5 mRNA (PMID 35811015)
- S-(1,2-dichlorovinyl)cysteine inhibits the reaction [Lipopolysaccharides results in increased expression of ERVMER34-1 mRNA] (PMID 35811015)
- [S-(1,2-dichlorovinyl)cysteine co-treated with Lipopolysaccharides] results in decreased expression of ESAM mRNA (PMID 35811015)
- [S-(1,2-dichlorovinyl)cysteine affects the susceptibility to Lipopolysaccharides] which results in increased expression of ETV1 mRNA (PMID 35811015)
- [S-(1,2-dichlorovinyl)cysteine co-treated with Lipopolysaccharides] results in decreased expression of ETV1 mRNA (PMID 35811015)
- [S-(1,2-dichlorovinyl)cysteine affects the susceptibility to Lipopolysaccharides] which results in increased expression of ETV3 mRNA (PMID 35811015)
- [S-(1,2-dichlorovinyl)cysteine co-treated with Lipopolysaccharides] results in increased expression of ETV3 mRNA (PMID 35811015)
- [S-(1,2-dichlorovinyl)cysteine affects the susceptibility to Lipopolysaccharides] which results in increased expression of ETV3L mRNA (PMID 35811015)
- [S-(1,2-dichlorovinyl)cysteine co-treated with Lipopolysaccharides] results in increased expression of ETV3L mRNA (PMID 35811015)
- [S-(1,2-dichlorovinyl)cysteine affects the susceptibility to Lipopolysaccharides] which results in increased expression of ETV5 mRNA (PMID 35811015)
- S-(1,2-dichlorovinyl)cysteine inhibits the reaction [Lipopolysaccharides results in increased expression of ETV7 mRNA] (PMID 35811015)
- [S-(1,2-dichlorovinyl)cysteine affects the susceptibility to Lipopolysaccharides] which results in increased expression of ETV7-AS1 mRNA (PMID 35811015)
- [S-(1,2-dichlorovinyl)cysteine co-treated with Lipopolysaccharides] results in increased expression of EVA1A mRNA (PMID 35811015)
- S-(1,2-dichlorovinyl)cysteine inhibits the reaction [Lipopolysaccharides results in increased expression of EVA1A mRNA] (PMID 35811015)
- [S-(1,2-dichlorovinyl)cysteine affects the susceptibility to Lipopolysaccharides] which results in increased expression of EVI2A mRNA (PMID 35811015)
- [S-(1,2-dichlorovinyl)cysteine affects the susceptibility to Lipopolysaccharides] which results in increased expression of EVI2B mRNA (PMID 35811015)
- [S-(1,2-dichlorovinyl)cysteine co-treated with Lipopolysaccharides] results in decreased expression of EVPL mRNA (PMID 35811015)
- [S-(1,2-dichlorovinyl)cysteine affects the susceptibility to Lipopolysaccharides] which results in increased expression of EXOC1L mRNA (PMID 35811015)
- [S-(1,2-dichlorovinyl)cysteine affects the susceptibility to Lipopolysaccharides] which results in increased expression of EXOC3L2 mRNA (PMID 35811015)
- [S-(1,2-dichlorovinyl)cysteine co-treated with Lipopolysaccharides] results in decreased expression of EXOC3L2 mRNA (PMID 35811015)
- [S-(1,2-dichlorovinyl)cysteine affects the susceptibility to Lipopolysaccharides] which results in increased expression of EXOC3L4 mRNA (PMID 35811015)
- [S-(1,2-dichlorovinyl)cysteine affects the susceptibility to Lipopolysaccharides] which results in increased expression of EXT1 mRNA (PMID 35811015)
- [S-(1,2-dichlorovinyl)cysteine affects the susceptibility to Lipopolysaccharides] which results in increased expression of EZH2 mRNA (PMID 35811015)
- [S-(1,2-dichlorovinyl)cysteine affects the susceptibility to Lipopolysaccharides] which results in increased expression of F2R mRNA (PMID 35811015)
- [S-(1,2-dichlorovinyl)cysteine co-treated with Lipopolysaccharides] results in decreased expression of F2R mRNA (PMID 35811015)
- [S-(1,2-dichlorovinyl)cysteine co-treated with Lipopolysaccharides] results in increased expression of F2RL2 mRNA (PMID 35811015)
- [S-(1,2-dichlorovinyl)cysteine co-treated with Lipopolysaccharides] results in decreased expression of F2RL3 mRNA (PMID 35811015)
- [S-(1,2-dichlorovinyl)cysteine affects the susceptibility to Lipopolysaccharides] which results in increased expression of F8A3 mRNA (PMID 35811015)
- [S-(1,2-dichlorovinyl)cysteine co-treated with Lipopolysaccharides] results in increased expression of FABP6 mRNA (PMID 35811015)
- [S-(1,2-dichlorovinyl)cysteine affects the susceptibility to Lipopolysaccharides] which results in increased expression of FALEC mRNA (PMID 35811015)
- [S-(1,2-dichlorovinyl)cysteine co-treated with Lipopolysaccharides] results in decreased expression of FAM111B mRNA (PMID 35811015)
- [S-(1,2-dichlorovinyl)cysteine affects the susceptibility to Lipopolysaccharides] which results in increased expression of FAM124B mRNA (PMID 35811015)
- [S-(1,2-dichlorovinyl)cysteine affects the susceptibility to Lipopolysaccharides] which results in increased expression of FAM131B mRNA (PMID 35811015)
- [S-(1,2-dichlorovinyl)cysteine co-treated with Lipopolysaccharides] results in decreased expression of FAM131B mRNA (PMID 35811015)
- [S-(1,2-dichlorovinyl)cysteine affects the susceptibility to Lipopolysaccharides] which results in increased expression of FAM135B mRNA (PMID 35811015)
- [S-(1,2-dichlorovinyl)cysteine co-treated with Lipopolysaccharides] results in decreased expression of FAM135B mRNA (PMID 35811015)
- [S-(1,2-dichlorovinyl)cysteine co-treated with Lipopolysaccharides] results in increased expression of FAM151A mRNA (PMID 35811015)
- [S-(1,2-dichlorovinyl)cysteine affects the susceptibility to Lipopolysaccharides] which results in increased expression of FAM169A mRNA (PMID 35811015)
- [S-(1,2-dichlorovinyl)cysteine affects the susceptibility to Lipopolysaccharides] which results in increased expression of FAM177B mRNA (PMID 35811015)
- [S-(1,2-dichlorovinyl)cysteine co-treated with Lipopolysaccharides] results in increased expression of FAM177B mRNA (PMID 35811015)
- [S-(1,2-dichlorovinyl)cysteine affects the susceptibility to Lipopolysaccharides] which results in increased expression of FAM184B mRNA (PMID 35811015)
- [S-(1,2-dichlorovinyl)cysteine co-treated with Lipopolysaccharides] results in decreased expression of FAM184B mRNA (PMID 35811015)
- [S-(1,2-dichlorovinyl)cysteine affects the susceptibility to Lipopolysaccharides] which results in increased expression of FAM20A mRNA (PMID 35811015)
- [S-(1,2-dichlorovinyl)cysteine co-treated with Lipopolysaccharides] results in decreased expression of FAM20A mRNA (PMID 35811015)
- [S-(1,2-dichlorovinyl)cysteine affects the susceptibility to Lipopolysaccharides] which results in increased expression of FAM20C mRNA (PMID 35811015)
- [S-(1,2-dichlorovinyl)cysteine co-treated with Lipopolysaccharides] results in decreased expression of FAM20C mRNA (PMID 35811015)
- [S-(1,2-dichlorovinyl)cysteine affects the susceptibility to Lipopolysaccharides] which results in increased expression of FAM210B mRNA (PMID 35811015)
- [S-(1,2-dichlorovinyl)cysteine co-treated with Lipopolysaccharides] results in decreased expression of FAM210B mRNA (PMID 35811015)
- [S-(1,2-dichlorovinyl)cysteine affects the susceptibility to Lipopolysaccharides] which results in increased expression of FAM217B mRNA (PMID 35811015)
- [S-(1,2-dichlorovinyl)cysteine co-treated with Lipopolysaccharides] results in decreased expression of FAM225A mRNA (PMID 35811015)
- [S-(1,2-dichlorovinyl)cysteine affects the susceptibility to Lipopolysaccharides] which results in increased expression of FAM227B mRNA (PMID 35811015)
- [S-(1,2-dichlorovinyl)cysteine affects the susceptibility to Lipopolysaccharides] which results in increased expression of FAM229B mRNA (PMID 35811015)
- [S-(1,2-dichlorovinyl)cysteine affects the susceptibility to Lipopolysaccharides] which results in increased expression of FAM241A mRNA (PMID 35811015)
- [S-(1,2-dichlorovinyl)cysteine affects the susceptibility to Lipopolysaccharides] which results in increased expression of FAM27B mRNA (PMID 35811015)
- [S-(1,2-dichlorovinyl)cysteine affects the susceptibility to Lipopolysaccharides] which results in increased expression of FAM49A mRNA (PMID 35811015)
- [S-(1,2-dichlorovinyl)cysteine affects the susceptibility to Lipopolysaccharides] which results in increased expression of FAM53B mRNA (PMID 35811015)
- [S-(1,2-dichlorovinyl)cysteine affects the susceptibility to Lipopolysaccharides] which results in increased expression of FAM78A mRNA (PMID 35811015)
- [S-(1,2-dichlorovinyl)cysteine affects the susceptibility to Lipopolysaccharides] which results in increased expression of FAM81B mRNA (PMID 35811015)
- [S-(1,2-dichlorovinyl)cysteine co-treated with Lipopolysaccharides] results in increased expression of FAM81B mRNA (PMID 35811015)
- [S-(1,2-dichlorovinyl)cysteine affects the susceptibility to Lipopolysaccharides] which results in increased expression of FAM95C mRNA (PMID 35811015)
- [S-(1,2-dichlorovinyl)cysteine co-treated with Lipopolysaccharides] results in increased expression of FAM95C mRNA (PMID 35811015)
- [S-(1,2-dichlorovinyl)cysteine co-treated with Lipopolysaccharides] results in decreased expression of FANCE mRNA (PMID 35811015)
- [S-(1,2-dichlorovinyl)cysteine affects the susceptibility to Lipopolysaccharides] which results in increased expression of FANK1 mRNA (PMID 35811015)
- [S-(1,2-dichlorovinyl)cysteine co-treated with Lipopolysaccharides] results in decreased expression of FAP mRNA (PMID 35811015)
- [S-(1,2-dichlorovinyl)cysteine co-treated with Lipopolysaccharides] results in decreased expression of FAR2 mRNA (PMID 35811015)
- S-(1,2-dichlorovinyl)cysteine inhibits the reaction [Lipopolysaccharides results in increased expression of FAS mRNA] (PMID 35811015)
- [S-(1,2-dichlorovinyl)cysteine affects the susceptibility to Lipopolysaccharides] which results in increased expression of FAT2 mRNA (PMID 35811015)
- [S-(1,2-dichlorovinyl)cysteine co-treated with Lipopolysaccharides] results in increased expression of FAT2 mRNA (PMID 35811015)
- [S-(1,2-dichlorovinyl)cysteine co-treated with Lipopolysaccharides] results in decreased expression of FBP1 mRNA (PMID 35811015)
- [S-(1,2-dichlorovinyl)cysteine affects the susceptibility to Lipopolysaccharides] which results in increased expression of FBXO16 mRNA (PMID 35811015)
- [S-(1,2-dichlorovinyl)cysteine affects the susceptibility to Lipopolysaccharides] which results in increased expression of FBXO24 mRNA (PMID 35811015)
- [S-(1,2-dichlorovinyl)cysteine co-treated with Lipopolysaccharides] results in increased expression of FBXO30 mRNA (PMID 35811015)
- S-(1,2-dichlorovinyl)cysteine inhibits the reaction [Lipopolysaccharides results in increased expression of FBXO39 mRNA] (PMID 35811015)
- [S-(1,2-dichlorovinyl)cysteine affects the susceptibility to Lipopolysaccharides] which results in increased expression of FBXO47 mRNA (PMID 35811015)
- [S-(1,2-dichlorovinyl)cysteine affects the susceptibility to Lipopolysaccharides] which results in increased expression of FBXW10 mRNA (PMID 35811015)
- [S-(1,2-dichlorovinyl)cysteine co-treated with Lipopolysaccharides] results in increased expression of FBXW10 mRNA (PMID 35811015)
- [S-(1,2-dichlorovinyl)cysteine affects the susceptibility to Lipopolysaccharides] which results in increased expression of FCGBP mRNA (PMID 35811015)
- [S-(1,2-dichlorovinyl)cysteine co-treated with Lipopolysaccharides] results in decreased expression of FCGBP mRNA (PMID 35811015)
- [S-(1,2-dichlorovinyl)cysteine affects the susceptibility to Lipopolysaccharides] which results in increased expression of FCGR1A mRNA (PMID 35811015)
- [S-(1,2-dichlorovinyl)cysteine co-treated with Lipopolysaccharides] results in decreased expression of FCGR1A mRNA (PMID 35811015)
- [S-(1,2-dichlorovinyl)cysteine co-treated with Lipopolysaccharides] results in decreased expression of FCGR1CP mRNA (PMID 35811015)
- [S-(1,2-dichlorovinyl)cysteine affects the susceptibility to Lipopolysaccharides] which results in increased expression of FCGR2B mRNA (PMID 35811015)
- [S-(1,2-dichlorovinyl)cysteine co-treated with Lipopolysaccharides] results in decreased expression of FCGR2B mRNA (PMID 35811015)
- [S-(1,2-dichlorovinyl)cysteine affects the susceptibility to Lipopolysaccharides] which results in increased expression of FCGR3A mRNA (PMID 35811015)
- [S-(1,2-dichlorovinyl)cysteine affects the susceptibility to Lipopolysaccharides] which results in increased expression of FCRL6 mRNA (PMID 35811015)
- [S-(1,2-dichlorovinyl)cysteine co-treated with Lipopolysaccharides] results in decreased expression of FCRLB mRNA (PMID 35811015)
- S-(1,2-dichlorovinyl)cysteine inhibits the reaction [Lipopolysaccharides results in increased expression of FENDRR mRNA] (PMID 35811015)
- [S-(1,2-dichlorovinyl)cysteine affects the susceptibility to Lipopolysaccharides] which results in increased expression of FERMT1 mRNA (PMID 35811015)
- [S-(1,2-dichlorovinyl)cysteine affects the susceptibility to Lipopolysaccharides] which results in increased expression of FGD2 mRNA (PMID 35811015)
- [S-(1,2-dichlorovinyl)cysteine affects the susceptibility to Lipopolysaccharides] which results in increased expression of FGD3 mRNA (PMID 35811015)
- [S-(1,2-dichlorovinyl)cysteine co-treated with Lipopolysaccharides] results in decreased expression of FGD3 mRNA (PMID 35811015)
- [S-(1,2-dichlorovinyl)cysteine affects the susceptibility to Lipopolysaccharides] which results in increased expression of FGD4 mRNA (PMID 35811015)
- [S-(1,2-dichlorovinyl)cysteine co-treated with Lipopolysaccharides] results in decreased expression of FGD4 mRNA (PMID 35811015)
- [S-(1,2-dichlorovinyl)cysteine affects the susceptibility to Lipopolysaccharides] which results in increased expression of FGD5 mRNA (PMID 35811015)
- [S-(1,2-dichlorovinyl)cysteine co-treated with Lipopolysaccharides] results in decreased expression of FGD5 mRNA (PMID 35811015)
- S-(1,2-dichlorovinyl)cysteine inhibits the reaction [Lipopolysaccharides results in increased expression of FGF10 mRNA] (PMID 35811015)
- [S-(1,2-dichlorovinyl)cysteine affects the susceptibility to Lipopolysaccharides] which results in increased expression of FGF10-AS1 mRNA (PMID 35811015)
